A KEGG ortholog group

[Diseases]
Deafness, autosomal recessive (H00605)

[Functional classification]
KEGG Orthology (KO) > Brite Hierarchies > Protein families: signaling and cellular processes > Cilium and associated proteins
Cilium and associated proteins > Other cilia and associated proteins > Stereociliary proteins

This ortholog is fibrocystin-L.
KEGG ortholog K27624
Symbol: PKHD1L1

[Genes in model organisms]
Homo sapiens (human): PKHD1L1
Mus musculus (house mouse): Pkhd1l1
Rattus norvegicus (rat): Pkhd1l1
Danio rerio (zebrafish): pkhd1l1.2, pkhd1l1.1

[References]
Hogan MC et al. PKHDL1, a homolog of the autosomal recessive polycystic kidney disease gene, encodes a receptor with inducible T lymphocyte expression. Hum Mol Genet 12:685-98 (2003) doi:10.1093/hmg/ddg068
